leinamycin biosynthesis intermediate 5 (cpd48805) in ModelSEED biochemistry

formula C36H54N5O12PR2S4, charge 0; SMILES *[NH2+][C@@H](COP(=O)([O-])OCC(C)(C)[C@@H](O)C(=O)NCCC(=O)NCCSC(=O)CC(CC/C(C)=C/CC(=O)/C=C/C=C\c1csc([C@H](C)[NH3+])n1)(SS)[C@@H](C)C(=O)[O-])C(*)=O

MetaCyc LNM-biosynthesis-intermediate-5

Formed in:
- H2O + leinamycin biosynthesis intermediate 4 <=> NH3 + Pyruvate + leinamycin biosynthesis intermediate 5 (rxn57479)
Consumed in:
- leinamycin biosynthesis intermediate 5 <=> H+ + Polyketide-ACP-Proteins + leinamycin E (rxn58513)